cholinesterase
Rhea reaction RHEA:21964

Enzyme classification: EC 3.1.1.8, cholinesterase
Equation: an acylcholine + H2O = a carboxylate + choline + H(+)
Left side:
- an acylcholine [acylcholine]: CHEBI:35287; formula C6H13NO2R, charge 1; SMILES *C(=O)OCC[N+](C)(C)C
- H2O [water]: CHEBI:15377; formula H2O, charge 0; SMILES O
Right side:
- a carboxylate [carboxylic acid anion]: CHEBI:29067; formula CO2R, charge -1; SMILES [1*]C(=O)[O-]
- choline: CHEBI:15354; formula C5H14NO, charge 1; SMILES C[N+](C)(C)CCO
- H(+) [hydron]: CHEBI:15378; formula H, charge 1; SMILES [H+]
Reaction SMILES (left to right): *C(=O)OCC[N+](C)(C)C.[H]O[H]>>[1*]C(=O)[O-].C[N+](C)(C)CCO.[H+]
Status: approved, chemically balanced.
Gene Ontology function: GO:0004104 cholinesterase activity
Cross-references: MetaCyc CHOLINESTERASE-RXN; KEGG R01029

Enzymes curated in Swiss-Prot (14 proteins, 13 organisms):
- Homo sapiens (Human): BCHE, Cholinesterase (P06276; experimental; PMID:19368529, PMID:19452557)
- Acanthamoeba polyphaga mimivirus (APMV): MIMI_L906, Probable cholinesterase (Q5UR02)
- Bos taurus (Bovine): BCHE, Cholinesterase (P32749)
- Branchiostoma lanceolatum (Common lancelet) (Amphioxus lanceolatum): CHE1, Cholinesterase 1 (Q95000); CHE2, Cholinesterase 2 (Q95001)
- Canis lupus familiaris (Dog) (Canis familiaris): BCHE, Cholinesterase (P32750)
- Equus caballus (Horse): BCHE, Cholinesterase (P81908)
- Felis catus (Cat) (Felis silvestris catus): BCHE, Cholinesterase (O62760)
- Macaca mulatta (Rhesus macaque): BCHE, Cholinesterase (P32751)
- Mus musculus (Mouse): Bche, Cholinesterase (Q03311)
- Oryctolagus cuniculus (Rabbit): BCHE, Cholinesterase (P21927)
- Ovis aries (Sheep): BCHE, Cholinesterase (P32753)
- Panthera tigris tigris (Bengal tiger): BCHE, Cholinesterase (O62761)
- Sus scrofa (Pig): BCHE, Cholinesterase (P32752)

Literature: PMID:19452557, PMID:19368529
